clinoptilolite
Homo sapiens, Comparative Toxicogenomics Database, MeSH C083175

Interactions in context:
- clinoptilolite inhibits the reaction [Asbestos, Crocidolite results in increased expression of CXCL8 mRNA] (PMID 32123850)
- clinoptilolite inhibits the reaction [Asbestos, Serpentine results in increased expression of CXCL8 mRNA] (PMID 32123850)
- clinoptilolite inhibits the reaction [Asbestos, Crocidolite results in increased expression of EGR1 mRNA] (PMID 32123850)
- clinoptilolite inhibits the reaction [Asbestos, Serpentine results in increased expression of EGR1 mRNA] (PMID 32123850)

Effects on cell and tissue processes:
- clinoptilolite inhibits the reaction [Asbestos, Crocidolite results in decreased cellular metabolic process], in A549 Cells (PMID 32123850)
- clinoptilolite inhibits the reaction [Asbestos, Crocidolite results in decreased cellular metabolic process], in Pleural Cavity, Epithelium, Cell Line, Transformed (PMID 32123850)
- clinoptilolite inhibits the reaction [Asbestos, Serpentine results in decreased cellular metabolic process], in A549 Cells (PMID 32123850)
- clinoptilolite inhibits the reaction [Asbestos, Serpentine results in decreased cellular metabolic process], in Pleural Cavity, Epithelium, Cell Line, Transformed (PMID 32123850)
- clinoptilolite inhibits the reaction [Asbestos, Serpentine results in increased cellular response to DNA damage stimulus], in A549 Cells (PMID 32123850)
- clinoptilolite inhibits the reaction [[Asbestos, Crocidolite affects reactive oxygen species metabolic process] which results in increased abundance of Reactive Oxygen Species], in A549 Cells (PMID 32123850)
- clinoptilolite inhibits the reaction [[Asbestos, Crocidolite affects reactive oxygen species metabolic process] which results in increased abundance of Reactive Oxygen Species], in Pleural Cavity, Epithelium, Cell Line, Transformed (PMID 32123850)
- clinoptilolite inhibits the reaction [[Asbestos, Serpentine affects reactive oxygen species metabolic process] which results in increased abundance of Reactive Oxygen Species], in A549 Cells (PMID 32123850)
- clinoptilolite inhibits the reaction [[Asbestos, Serpentine affects reactive oxygen species metabolic process] which results in increased abundance of Reactive Oxygen Species], in Pleural Cavity, Epithelium, Cell Line, Transformed (PMID 32123850)
